Organism: Rhizobium meliloti (strain 1021) (Ensifer meliloti) (Sinorhizobium meliloti)

Member: Phosphogluconate dehydratase, gene edd (R00702), UniProt Q9Z3S0, EC 4.2.1.12
  6-phospho-D-gluconate = 2-dehydro-3-deoxy-6-phospho-D-gluconate + H2O [RHEA:17277]
  Cofactors: [4Fe-4S] cluster
  Evidence for the pathway: by sequence model

Pathway: Entner-Doudoroff pathway (carbohydrate metabolism) in Rhizobium meliloti (strain 1021) (Ensifer meliloti) (Sinorhizobium meliloti).
